Text mining of the figure suggests these Homo sapiens genes: ILK, CDH1, CDH2, MTOR, MMP2

Caption: . The diagram of uPA-mediated signal pathway for VM formation and the molecular mechanisms of cRGD inhibited VM formation in ovarian cancer.
Paper: cRGD inhibits vasculogenic mimicry formation by down-regulating uPA expression and reducing EMT in ovarian cancer. Jiao Tang, et al. Oncotarget. 2016 Apr 26;7(17):24050-24062. PMC5029683, Figure 8
Pathway figure: cRGD inhibits vasculogenic mimicry formation by down-regulating uPA expression and reducing EMT in ovarian cancer
